Pathway figure: Nucleic acid sensing and innate immunity: signaling pathways controlling viral pathogenesis and autoimmunity
Paper: Nucleic acid sensing and innate immunity: signaling pathways controlling viral pathogenesis and autoimmunity. Laura R. H. Ahlers, et al. Curr Clin Microbiol Rep. 2016 Sep;3(3):132-141. PMC5108628, F1
Candidate Homo sapiens genes, from OCR of the figure and alias matching: SMS, MAVS, USP18, ADAR, FADD, TBK1, IRF3

Caption: Following virus infection, dsRNAs are produced in the cell cytosol as a byproduct of the virus life cycle. While dsRNAs activate PKR and MDA5, short (<200 bp) RNAs with a 5′ triphoosphate group activate RIG-I. MDA5 and RIG-I signal through the adapter MAVS which is located on the mitochondrial membrane. MAVS then signals though TBK1 and RIP1/FADD to activate the transcription factors IRF3 and NFκB, respectively. PKR is capable to activating NFκB. When activated, these transcription factors localize to the nucleus where they induce IFNβ and pro-inflammatory cytokines, which are secreted from the cell and bind to the type I IFN receptor and recruit specialized immune cells to the site of infection. Dysfunction in certain nodes of pathway can result in autoimmune diseases (marked by red stars). Loss of the PKR inhibitor, P58IPK results in late onset of Type I diabetes (T1D), as does downregulation of the MDA5 inhibitor, USP18, or mutations in the gene encoding MDA5. Mutations in the MDA5 inhibitor ADAR may lead to Aicardi-Goutières syndrome (AGS), while mutations in RIG-I and MDA5 may lead to Singleton-Merten syndrome (SMS). Crohn’s disease (CD) has been linked to RIG-I dysfunction. Finally, loss of prolidase, which aids in the proper maturation and surface expression of the type I IFN receptor, is linked with systemic lupus erythematosus (SLE).
